# Prostaglandin D2 receptor (gene PTGDR, UniProt Q13258, HMDBP02759, locus 14q22.1); also called PGD receptor, PGD2 receptor, Prostanoid DP receptor

Organism: Homo sapiens
Location: Cell membrane; Multi-pass membrane protein (Potential)
General function: Involved in G-protein coupled receptor protein signaling pathway
Specific function: Receptor for prostaglandin D2 (PGD2). The activity of this receptor is mainly mediated by G(s) proteins that stimulate adenylate cyclase, resulting in an elevation of intracellular cAMP. A mobilization of calcium is also observed, but without formation of inositol 1,4,5-trisphosphate
Domains: 7tm_1 (PF00001)

## Associated metabolites
Calcium; Cyclic AMP; Prostaglandin D2; Nedocromil (PMID 17139284, 17016423, 8939179, 11544467)

## Pathways
Intracellular Signalling Through PGD2 receptor and Prostaglandin D2 (SMP00343)

## Gene Ontology
Component: cell part; integral to membrane; intrinsic to membrane; membrane part
Function: molecular transducer activity; g-protein coupled receptor activity; icosanoid receptor activity; prostanoid receptor activity; prostaglandin receptor activity; prostaglandin d receptor activity; signal transducer activity; transmembrane receptor activity; receptor activity
Process: g-protein coupled receptor protein signaling pathway; cell surface receptor linked signaling pathway; signaling pathway; signaling

## References
PMID 15489334, PMID 7642548, PMID 6302737, PMID 11082108, PMID 15496624